MNXR119704: reaction in the MetaNetX namespace

Reaction: 5-(hydroxymethyl)cytosine + S-adenosyl-L-methionine = S-adenosyl-L-homocysteine + H(+) + bacimethrin
Mass and charge balanced.
EC numbers: 2.1.1

The same reaction in each source database:
- MetaCyc RXN-15913: S-adenosyl-L-methionine + 5-hydroxymethylcytosine => bacimethrin + S-adenosyl-L-homocysteine + H+
- ModelSEED rxn42312: S-Adenosyl-L-methionine + 5-hydroxymethylcytosine = S-Adenosyl-homocysteine + H+ + 2-methoxy-4-amino-5-hydroxymethylpyrimidine
